A KEGG ortholog group

Reactions catalysed
* S-Adenosyl-L-methionine + rRNA <=> S-Adenosyl-L-homocysteine + rRNA containing N2-methylguanine (R07234)

Functional classification
* KEGG Orthology (KO) > Brite Hierarchies > Protein families: genetic information processing > Ribosome biogenesis
* Enzymes > 2. Transferases > 2.1  Transferring one-carbon groups > 2.1.1  Methyltransferases > 2.1.1.173  23S rRNA (guanine2445-N2)-methyltransferase
* Enzymes > 2. Transferases > 2.1  Transferring one-carbon groups > 2.1.1  Methyltransferases > 2.1.1.264  23S rRNA (guanine2069-N7)-methyltransferase
* Ribosome biogenesis > Prokaryotic type > rRNA modification factors > 23S rRNA modification factors

The ortholog described above: 23S rRNA (guanine2069-N7)-methyltransferase / 23S rRNA (guanine2445-N2)-methyltransferase
KEGG ortholog K12297
Symbol: rlmKL
EC: 2.1.1.264, 2.1.1.173

Genes in model organisms
* Escherichia coli K-12 MG1655: rlmL
* Pseudomonas aeruginosa PAO1: PA3048

Cross-references
* COG: COG1092 COG0116
* GO: 0070043 0052915

References
* Sergiev PV et al. Ribosomal RNA guanine-(N2)-methyltransferases and their targets. Nucleic Acids Res 35:2295-301 (2007) doi:10.1093/nar/gkm104
* Kimura S et al. Base methylations in the double-stranded RNA by a fused methyltransferase bearing unwinding activity. Nucleic Acids Res 40:4071-85 (2012) doi:10.1093/nar/gkr1287
